Text mining of the figure suggests these Homo sapiens genes: FAS, IGF1, BAD

Caption: The summary of SIRT1 regulating the apoptotic upstream pathways within a cardiomyocyte in exercise-trained SD rats
Paper: Exercise training enhanced SIRT1 longevity signaling replaces the IGF1 survival pathway to attenuate aging-induced rat heart apoptosis. Chao-Hung Lai, et al. Age (Dordr). 2014 Oct;36(5):9706. PMC4453937, F5
Pathway figure: Summary of SIRT1 regulating the apoptotic upstream pathways within a cardiomyocyte in exercise-trained SD rats
